MNXR171700: reaction in the MetaNetX namespace

Reaction: UDP + rebaudioside D + H(+) = UDP-alpha-D-glucose + rebaudioside A
Mass and charge balanced.

The same reaction in each source database:
- Rhea 61768: rebaudioside A + UDP-alpha-D-glucose = rebaudioside D + UDP + H(+)
